DUMP biosynthesis in Cupriavidus taiwanensis (strain DSM 17343 / BCRC 17206 / CCUG 44338 / CIP 107171 / LMG 19424 / R1) (Ralstonia taiwanensis (strain LMG 19424))

Class: Pyrimidine metabolism

Sub-pathway: dUMP from dCTP (dUTP route)
Step 1 of 2: dCTP deaminase, gene dcd (RALTA_A2413), UniProt B3R622, EC 3.5.4.13
  dCTP + H2O + H(+) = dUTP + NH4(+) [RHEA:22680]
  Evidence for the pathway: by sequence model
